Reaction: H(+) (MNXM1) [side 1] + 1-(9Z,12Z,15Z-octadecatrienoyl)-sn-glycero-3-phosphocholine (MNXM32586) [side 2] + ADP (MNXM40333) [side 1] + phosphate (MNXM9) [side 1] = 1-(9Z,12Z,15Z-octadecatrienoyl)-sn-glycero-3-phosphocholine (MNXM32586) [side 1] + ATP (MNXM3) [side 1] + H2O (WATER) [side 1]
Mass and charge balanced. Transport between compartments.

The same reaction in each source database:
- ModelSEED: H2O [inside] + ATP [inside] + 1-(9Z,12Z,15Z-octadecatrienoyl)-sn-glycero-3-phosphocholine [inside] = ADP [inside] + Phosphate [inside] + H+ [inside] + 1-(9Z,12Z,15Z-octadecatrienoyl)-sn-glycero-3-phosphocholine [outside]

Names: Mg2+-ATPase; 3.6.3.1-RXN.ce.metaexp.CPD-8348_CPD-8348; ATP phosphohydrolase (phospholipid-flipping); aminophospholipid-transporting ATPase; flippase; phospholipid-translocating ATPase
EC numbers: 3.6.3.1 (Transferred entry: 7.6.2.1)
Source identifiers: ModelSEED rxn18285
MetaNetX MNXR174612
